Regulated entity: STAT1/STAT3
Type: complex
Organism: Homo sapiens
Identifier: SIGNOR-C118
Members: STAT3, STAT1

Curated causal relations that act on it:
JAK2 (Tyrosine-protein kinase JAK2) up-regulates the activity of STAT1/STAT3 (complex) by phosphorylation.
  Evidence (PMID 15526160; Homo sapiens): Downstream of JAKs are the signal transducers and activators of transcription (STATs), which are phosphorylated by JAKs.

STAT1 (Signal transducer and activator of transcription 1-alpha/beta) is a component of STAT1/STAT3 (complex).
  Evidence (PMID 15284024; Mus musculus, keratinocyte): Stimulation of EGFR induces Tyr701 phosphorylation of STAT1 and initiates complex formation of STAT1 and STAT3 with JAK1 and JAK2. Thereafter, the STATs translocate to the nucleus within 15 min.

STAT3 (Signal transducer and activator of transcription 3) is a component of STAT1/STAT3 (complex).
  Evidence (PMID 15284024; Mus musculus, keratinocyte): Stimulation of EGFR induces Tyr701 phosphorylation of STAT1 and initiates complex formation of STAT1 and STAT3 with JAK1 and JAK2. Thereafter, the STATs translocate to the nucleus within 15 min.